Relations between molecules in a Homo sapiens pathway from INOH.
The pairs below are inferred automatically from reactions and complexes. Any citations are for those, not for the pair itself. Where INOH names a whole class, such as kinases, every member is listed, tested or not.

- NLK changes the state of TCF7, TCF7L1 [PMID 10380924, 10391247, 12556497, 15066285, 15473860, 23256519 and 1 more].
- NLK controls phosphorylation of LEF1 [PMID 10380924, 10391247, 12482967, 12556497, 15066285, 15473860 and 5 more]; TCF7, TCF7L1, TCF7L2 [PMID 10380924, 10391247, 12556497, 15066285, 15473860].
- Found in complexes with one another: AGRN, WNT1.
- Found in complexes with one another: AGRN, WNT10A.
- Found in complexes with one another: AGRN, WNT10B.
- Found in complexes with one another: AGRN, WNT11.
- Found in complexes with one another: AGRN, WNT16.
- Found in complexes with one another: AGRN, WNT2.
- Found in complexes with one another: AGRN, WNT2B.
- Found in complexes with one another: AGRN, WNT3.
- Found in complexes with one another: AGRN, WNT3A.
- Found in complexes with one another: AGRN, WNT4.
- Found in complexes with one another: AGRN, WNT5A.
- Found in complexes with one another: AGRN, WNT5B.
- Found in complexes with one another: AGRN, WNT6.
- Found in complexes with one another: AGRN, WNT7A.
- Found in complexes with one another: AGRN, WNT7B.
- Found in complexes with one another: AGRN, WNT8A.
- Found in complexes with one another: AGRN, WNT8B.
- Found in complexes with one another: AGRN, WNT9A.
- Found in complexes with one another: AGRN, WNT9B.
- Found in complexes with one another: CD44, WNT1.
- Found in complexes with one another: CD44, WNT10A.
- Found in complexes with one another: CD44, WNT10B.
- Found in complexes with one another: CD44, WNT11.
- Found in complexes with one another: CD44, WNT16.
- Found in complexes with one another: CD44, WNT2.
- Found in complexes with one another: CD44, WNT2B.
- Found in complexes with one another: CD44, WNT3.
- Found in complexes with one another: CD44, WNT3A.
- Found in complexes with one another: CD44, WNT4.
- Found in complexes with one another: CD44, WNT5A.
- Found in complexes with one another: CD44, WNT5B.
- Found in complexes with one another: CD44, WNT6.
- Found in complexes with one another: CD44, WNT7A.
- Found in complexes with one another: CD44, WNT7B.
- Found in complexes with one another: CD44, WNT8A.
- Found in complexes with one another: CD44, WNT8B.
- Found in complexes with one another: CD44, WNT9A.
- Found in complexes with one another: CD44, WNT9B.
- Found in complexes with one another: FRZB, WNT1.
- Found in complexes with one another: FRZB, WNT10A.
- Found in complexes with one another: FRZB, WNT10B.
- Found in complexes with one another: FRZB, WNT11.
- Found in complexes with one another: FRZB, WNT16.
- Found in complexes with one another: FRZB, WNT2.
- Found in complexes with one another: FRZB, WNT2B.
- Found in complexes with one another: FRZB, WNT3.
- Found in complexes with one another: FRZB, WNT3A.
- Found in complexes with one another: FRZB, WNT4.
- Found in complexes with one another: FRZB, WNT5A.
- Found in complexes with one another: FRZB, WNT5B.
- Found in complexes with one another: FRZB, WNT6.
- Found in complexes with one another: FRZB, WNT7A.
- Found in complexes with one another: FRZB, WNT7B.
- Found in complexes with one another: FRZB, WNT8A.
- Found in complexes with one another: FRZB, WNT8B.
- Found in complexes with one another: FRZB, WNT9A.
- Found in complexes with one another: FRZB, WNT9B.
- Found in complexes with one another: GPC1, WNT1.
- Found in complexes with one another: GPC1, WNT10A.
- Found in complexes with one another: GPC1, WNT10B.
- Found in complexes with one another: GPC1, WNT11.
- Found in complexes with one another: GPC1, WNT16.
- Found in complexes with one another: GPC1, WNT2.
- Found in complexes with one another: GPC1, WNT2B.
- Found in complexes with one another: GPC1, WNT3.
- Found in complexes with one another: GPC1, WNT3A.
- Found in complexes with one another: GPC1, WNT4.
- Found in complexes with one another: GPC1, WNT5A.
- Found in complexes with one another: GPC1, WNT5B.
- Found in complexes with one another: GPC1, WNT6.
- Found in complexes with one another: GPC1, WNT7A.
- Found in complexes with one another: GPC1, WNT7B.
- Found in complexes with one another: GPC1, WNT8A.
- Found in complexes with one another: GPC1, WNT8B.
- Found in complexes with one another: GPC1, WNT9A.
- Found in complexes with one another: GPC1, WNT9B.
- Found in complexes with one another: GPC4, WNT1.
- Found in complexes with one another: GPC4, WNT10A.
- Found in complexes with one another: GPC4, WNT10B.
- Found in complexes with one another: GPC4, WNT11.
- Found in complexes with one another: GPC4, WNT16.
- Found in complexes with one another: GPC4, WNT2.
- Found in complexes with one another: GPC4, WNT2B.
- Found in complexes with one another: GPC4, WNT3.
- Found in complexes with one another: GPC4, WNT3A.
- Found in complexes with one another: GPC4, WNT4.
- Found in complexes with one another: GPC4, WNT5A.
- Found in complexes with one another: GPC4, WNT5B.
- Found in complexes with one another: GPC4, WNT6.
- Found in complexes with one another: GPC4, WNT7A.
- Found in complexes with one another: GPC4, WNT7B.
- Found in complexes with one another: GPC4, WNT8A.
- Found in complexes with one another: GPC4, WNT8B.
- Found in complexes with one another: GPC4, WNT9A.
- Found in complexes with one another: GPC4, WNT9B.
- Found in complexes with one another: HSPG2, WNT1.
- Found in complexes with one another: HSPG2, WNT10A.
- Found in complexes with one another: HSPG2, WNT10B.
- Found in complexes with one another: HSPG2, WNT11.
- Found in complexes with one another: HSPG2, WNT16.
- Found in complexes with one another: HSPG2, WNT2.
- Found in complexes with one another: HSPG2, WNT2B.
- Found in complexes with one another: HSPG2, WNT3.
- Found in complexes with one another: HSPG2, WNT3A.
- Found in complexes with one another: HSPG2, WNT4.
- Found in complexes with one another: HSPG2, WNT5A.
- Found in complexes with one another: HSPG2, WNT5B.
- Found in complexes with one another: HSPG2, WNT6.
- Found in complexes with one another: HSPG2, WNT7A.
- Found in complexes with one another: HSPG2, WNT7B.
- Found in complexes with one another: HSPG2, WNT8A.
- Found in complexes with one another: HSPG2, WNT8B.
- Found in complexes with one another: HSPG2, WNT9A.
- Found in complexes with one another: HSPG2, WNT9B.
- Found in complexes with one another: SDC1, WNT1.
- Found in complexes with one another: SDC1, WNT10A.
- Found in complexes with one another: SDC1, WNT10B.
- Found in complexes with one another: SDC1, WNT11.
- Found in complexes with one another: SDC1, WNT16.
- Found in complexes with one another: SDC1, WNT2.
- Found in complexes with one another: SDC1, WNT2B.
- Found in complexes with one another: SDC1, WNT3.
- Found in complexes with one another: SDC1, WNT3A.
- Found in complexes with one another: SDC1, WNT4.
- Found in complexes with one another: SDC1, WNT5A.
- Found in complexes with one another: SDC1, WNT5B.
- Found in complexes with one another: SDC1, WNT6.
- Found in complexes with one another: SDC1, WNT7A.
- Found in complexes with one another: SDC1, WNT7B.
- Found in complexes with one another: SDC1, WNT8A.
- Found in complexes with one another: SDC1, WNT8B.
- Found in complexes with one another: SDC1, WNT9A.
- Found in complexes with one another: SDC1, WNT9B.
- Found in complexes with one another: SDC2, WNT1.
- Found in complexes with one another: SDC2, WNT10A.
- Found in complexes with one another: SDC2, WNT10B.
- Found in complexes with one another: SDC2, WNT11.
- Found in complexes with one another: SDC2, WNT16.
- Found in complexes with one another: SDC2, WNT2.
- Found in complexes with one another: SDC2, WNT2B.
- Found in complexes with one another: SDC2, WNT3.
- Found in complexes with one another: SDC2, WNT3A.
- Found in complexes with one another: SDC2, WNT4.
- Found in complexes with one another: SDC2, WNT5A.
- Found in complexes with one another: SDC2, WNT5B.
- Found in complexes with one another: SDC2, WNT6.
- Found in complexes with one another: SDC2, WNT7A.
- Found in complexes with one another: SDC2, WNT7B.
- Found in complexes with one another: SDC2, WNT8A.
- Found in complexes with one another: SDC2, WNT8B.
- Found in complexes with one another: SDC2, WNT9A.
- Found in complexes with one another: SDC2, WNT9B.
- Found in complexes with one another: SDC3, WNT1.
- Found in complexes with one another: SDC3, WNT10A.
- Found in complexes with one another: SDC3, WNT10B.
- Found in complexes with one another: SDC3, WNT11.
- Found in complexes with one another: SDC3, WNT16.
- Found in complexes with one another: SDC3, WNT2.
- Found in complexes with one another: SDC3, WNT2B.
- Found in complexes with one another: SDC3, WNT3.
- Found in complexes with one another: SDC3, WNT3A.
- Found in complexes with one another: SDC3, WNT4.
- Found in complexes with one another: SDC3, WNT5A.
- Found in complexes with one another: SDC3, WNT5B.
- Found in complexes with one another: SDC3, WNT6.
- Found in complexes with one another: SDC3, WNT7A.
- Found in complexes with one another: SDC3, WNT7B.
- Found in complexes with one another: SDC3, WNT8A.
- Found in complexes with one another: SDC3, WNT8B.
- Found in complexes with one another: SDC3, WNT9A.
- Found in complexes with one another: SDC3, WNT9B.
- Found in complexes with one another: SDC4, WNT1.
- Found in complexes with one another: SDC4, WNT10A.
- Found in complexes with one another: SDC4, WNT10B.
- Found in complexes with one another: SDC4, WNT11.
- Found in complexes with one another: SDC4, WNT16.
- Found in complexes with one another: SDC4, WNT2.
- Found in complexes with one another: SDC4, WNT2B.
- Found in complexes with one another: SDC4, WNT3.
- Found in complexes with one another: SDC4, WNT3A.
- Found in complexes with one another: SDC4, WNT4.
- Found in complexes with one another: SDC4, WNT5A.
- Found in complexes with one another: SDC4, WNT5B.
- Found in complexes with one another: SDC4, WNT6.
- Found in complexes with one another: SDC4, WNT7A.
- Found in complexes with one another: SDC4, WNT7B.
- Found in complexes with one another: SDC4, WNT8A.
- Found in complexes with one another: SDC4, WNT8B.
- Found in complexes with one another: SDC4, WNT9A.
- Found in complexes with one another: SDC4, WNT9B.
- Found in complexes with one another: SFRP2, WNT1.
- Found in complexes with one another: SFRP2, WNT10A.
- Found in complexes with one another: SFRP2, WNT10B.
- Found in complexes with one another: SFRP2, WNT11.
- Found in complexes with one another: SFRP2, WNT16.
- Found in complexes with one another: SFRP2, WNT2.
- Found in complexes with one another: SFRP2, WNT2B.
- Found in complexes with one another: SFRP2, WNT3.
- Found in complexes with one another: SFRP2, WNT3A.
- Found in complexes with one another: SFRP2, WNT4.
- Found in complexes with one another: SFRP2, WNT5A.
- Found in complexes with one another: SFRP2, WNT5B.
- Found in complexes with one another: SFRP2, WNT6.
- Found in complexes with one another: SFRP2, WNT7A.
- Found in complexes with one another: SFRP2, WNT7B.
- Found in complexes with one another: SFRP2, WNT8A.
- Found in complexes with one another: SFRP2, WNT8B.
- Found in complexes with one another: SFRP2, WNT9A.
- Found in complexes with one another: SFRP2, WNT9B.
- Found in complexes with one another: SFRP4, WNT1.
- Found in complexes with one another: SFRP4, WNT10A.
- Found in complexes with one another: SFRP4, WNT10B.
- Found in complexes with one another: SFRP4, WNT11.
- Found in complexes with one another: SFRP4, WNT16.
- Found in complexes with one another: SFRP4, WNT2.
- Found in complexes with one another: SFRP4, WNT2B.
- Found in complexes with one another: SFRP4, WNT3.
- Found in complexes with one another: SFRP4, WNT3A.
- Found in complexes with one another: SFRP4, WNT4.
- Found in complexes with one another: SFRP4, WNT5A.
- Found in complexes with one another: SFRP4, WNT5B.
- Found in complexes with one another: SFRP4, WNT6.
- Found in complexes with one another: SFRP4, WNT7A.
- Found in complexes with one another: SFRP4, WNT7B.
- Found in complexes with one another: SFRP4, WNT8A.
- Found in complexes with one another: SFRP4, WNT8B.
- Found in complexes with one another: SFRP4, WNT9A.
- Found in complexes with one another: SFRP4, WNT9B.
- Found in complexes with one another: WIF1, WNT1.
- Found in complexes with one another: WIF1, WNT10A.
- Found in complexes with one another: WIF1, WNT10B.
- Found in complexes with one another: WIF1, WNT11.
- Found in complexes with one another: WIF1, WNT16.
- Found in complexes with one another: WIF1, WNT2.
- Found in complexes with one another: WIF1, WNT2B.
- Found in complexes with one another: WIF1, WNT3.
- Found in complexes with one another: WIF1, WNT3A.
- Found in complexes with one another: WIF1, WNT4.
- Found in complexes with one another: WIF1, WNT5A.
- Found in complexes with one another: WIF1, WNT5B.
- Found in complexes with one another: WIF1, WNT6.
- Found in complexes with one another: WIF1, WNT7A.
- Found in complexes with one another: WIF1, WNT7B.
- Found in complexes with one another: WIF1, WNT8A.
- Found in complexes with one another: WIF1, WNT8B.
- Found in complexes with one another: WIF1, WNT9A.
- Found in complexes with one another: WIF1, WNT9B.
- Found in complexes with one another: DKK1, KREMEN1, LRP5 [PMID 27524201].
- Found in complexes with one another: DKK2, KREMEN1, LRP6 [PMID 27524201].
- Found in complexes with one another: DKK3, KREMEN1, LRP5.
- Found in complexes with one another: DKK4, KREMEN1, LRP5.
- Found in complexes with one another: DKK1, KREMEN2, LRP5.
- Found in complexes with one another: DKK2, KREMEN2, LRP6.
- Found in complexes with one another: DKK3, KREMEN2, LRP6.
- Found in complexes with one another: DKK4, KREMEN2, LRP6.
- Found in complexes with one another: DKK2, LRP5.
- Found in complexes with one another: DKK1, LRP6 [PMID 27524201].
- Found in complexes with one another: CBY1, CTNNB1.
- Found in complexes with one another: CTNNB1, CTNNBIP1 [PMID 21885566].

Genes (48): AGRN, CBY1, CD44, CTNNB1, CTNNBIP1, DKK1, DKK2, DKK3, DKK4, FRZB, GPC1, GPC4, HSPG2, KREMEN1, KREMEN2, LEF1, LRP5, LRP6, NLK, SDC1, SDC2, SDC3, SDC4, SFRP2, SFRP4, TCF7, TCF7L1, TCF7L2, WIF1, WNT1, WNT10A, WNT10B, WNT11, WNT16, WNT2, WNT2B, WNT3, WNT3A, WNT4, WNT5A, WNT5B, WNT6, WNT7A, WNT7B, WNT8A, WNT8B, WNT9A, WNT9B

Pathway: Canonical Wnt signaling pathway ( Drosophila Wingless/Wnt signaling pathway Diagram )